Curated chemical-gene interactions, Comparative Toxicogenomics Database (part 5 of 7)
Organism: Homo sapiens

- the compound inhibits the reaction [Capsaicin results in increased phosphorylation of MAPK3 protein] (PMID 19059400, 21474332)
- the compound inhibits the reaction [Cholesterol, HDL results in increased phosphorylation of and results in increased activity of MAPK3 protein] (PMID 12821261)
- the compound inhibits the reaction [Cisplatin results in increased phosphorylation of and results in increased activity of MAPK3 protein] (PMID 12663670)
- the compound inhibits the reaction [Cisplatin results in increased phosphorylation of MAPK3 protein] (PMID 15843040)
- the compound inhibits the reaction [[Clioquinol binds to Copper] which results in increased phosphorylation of MAPK3 protein] (PMID 18346929)
- the compound inhibits the reaction [[Clioquinol co-treated with Copper] results in increased phosphorylation of MAPK3 protein] (PMID 16648635)
- the compound inhibits the reaction [Copper results in increased phosphorylation of MAPK3 protein] (PMID 15880691)
- the compound inhibits the reaction [Copper Sulfate results in increased phosphorylation of MAPK3 protein] (PMID 10564177)
- the compound inhibits the reaction [cotylenin A promotes the reaction [lithocholic acid acetate results in increased phosphorylation of and results in increased activity of MAPK3 protein]] (PMID 18242698)
- the compound inhibits the reaction [cyanoginosin LR results in increased phosphorylation of MAPK3 protein] (PMID 21983652)
- the compound inhibits the reaction [Dasatinib results in increased phosphorylation of MAPK3 protein] (PMID 23825585)
- the compound inhibits the reaction [DDT results in increased phosphorylation of MAPK3 protein] (PMID 31724279)
- the compound inhibits the reaction [diepoxybutane results in increased phosphorylation of MAPK3 protein] (PMID 29405768)
- the compound inhibits the reaction [Dihydrotestosterone results in increased phosphorylation of and results in increased activity of MAPK3 protein] (PMID 15466214)
- the compound inhibits the reaction [Doxorubicin results in increased phosphorylation of and results in increased activity of MAPK3 protein] (PMID 17526808)
- the compound inhibits the reaction [dracorhodin analog results in increased phosphorylation of MAPK3 protein] (PMID 16864444)
- the compound inhibits the reaction [Dronabinol results in increased phosphorylation of MAPK3 protein] (PMID 29285308)
- the compound inhibits the reaction [Emodin results in increased phosphorylation of MAPK3 protein] (PMID 26972667)
- the compound inhibits the reaction [Endosulfan results in increased phosphorylation of MAPK3 protein] (PMID 32044604)
- the compound inhibits the reaction [Estradiol results in increased phosphorylation of and results in increased activity of MAPK3 protein] (PMID 17689939, 27071941)
- the compound inhibits the reaction [Estradiol results in increased phosphorylation of MAPK3 protein] (PMID 15930183, 18544561, 20875696)
- the compound inhibits the reaction [Estrone results in increased phosphorylation of MAPK3 protein] (PMID 21767602)
- the compound inhibits the reaction [Ethanol results in increased phosphorylation of MAPK3 protein] (PMID 18295389)
- the compound inhibits the reaction [euscaphic acid promotes the reaction [Oxygen deficiency results in increased phosphorylation of MAPK3 protein]] (PMID 32298737)
- the compound inhibits the reaction [Fenretinide results in increased phosphorylation of MAPK3 protein] (PMID 16407847)
- the compound inhibits the reaction [Formaldehyde results in increased phosphorylation of MAPK3 protein] (PMID 22138297)
- the compound inhibits the reaction [FSL-1 lipoprotein, synthetic results in increased phosphorylation of MAPK3 protein] (PMID 25200491)
- the compound inhibits the reaction [Genistein results in increased phosphorylation of MAPK3 protein] (PMID 19038232)
- the compound inhibits the reaction [Gentamicins results in increased phosphorylation of and results in increased activity of MAPK3 protein] (PMID 17537980)
- the compound inhibits the reaction [Ginkgo biloba extract results in increased phosphorylation of MAPK3 protein] (PMID 18001288)
- the compound inhibits the reaction [Glycochenodeoxycholic Acid results in increased activity of MAPK3 protein] (PMID 21507240)
- the compound inhibits the reaction [Homocysteine results in increased phosphorylation of MAPK3 protein] (PMID 16251475)
- the compound inhibits the reaction [Humic Substances results in increased phosphorylation of MAPK3 protein] (PMID 19686714)
- the compound inhibits the reaction [Hydrogen Peroxide results in increased phosphorylation of and results in increased activity of MAPK3 protein] (PMID 10640773)
- the compound inhibits the reaction [Hydrogen Peroxide results in increased phosphorylation of MAPK3 protein] (PMID 19699794)
- the compound inhibits the reaction [hydroquinone results in increased phosphorylation of and results in increased activity of MAPK3 protein] (PMID 15129224)
- the compound inhibits the reaction [Iloprost results in increased phosphorylation of and results in increased activity of MAPK3 protein] (PMID 16373414)
- the compound inhibits the reaction [lead acetate results in increased phosphorylation of and results in increased activity of MAPK3 protein] (PMID 11861786)
- the compound inhibits the reaction [lead acetate results in increased phosphorylation of MAPK3 protein] (PMID 15302094)
- the compound inhibits the reaction [lead nitrate results in increased phosphorylation of MAPK3 protein] (PMID 20850495)
- the compound inhibits the reaction [Lead results in increased phosphorylation of MAPK3 protein] (PMID 24106166)
- the compound inhibits the reaction [lipopolysaccharide, Escherichia coli O111 B4 results in increased phosphorylation of MAPK3 protein] (PMID 15302094, 21436242)
- the compound inhibits the reaction [Lipopolysaccharides results in increased phosphorylation of MAPK3 protein] (PMID 22226621)
- the compound inhibits the reaction [[LM-1685 co-treated with carboxyamido-triazole] results in increased activity of MAPK3 protein] (PMID 15867384)
- the compound inhibits the reaction [Luteolin results in increased phosphorylation of MAPK3 protein] (PMID 27474067)
- the compound inhibits the reaction [mancozeb results in increased activity of MAPK3 protein] (PMID 21375462)
- the compound inhibits the reaction [Methylmercury Compounds results in increased activity of MAPK3 protein] (PMID 15712295)
- the compound inhibits the reaction [N-(2-cyclohexyloxy-4-nitrophenyl)methanesulfonamide results in increased phosphorylation of MAPK3 protein] (PMID 16376453)
- the compound inhibits the reaction [naringin results in increased phosphorylation of MAPK3 protein] (PMID 18296682)
- the compound inhibits the reaction [Neomycin results in increased phosphorylation of and results in increased activity of MAPK3 protein] (PMID 17537980)
- the compound inhibits the reaction [nimesulide results in increased phosphorylation of MAPK3 protein] (PMID 16376453)
- the compound inhibits the reaction [Nocodazole results in increased phosphorylation of and results in increased activity of MAPK3 protein] (PMID 15907805)
- the compound inhibits the reaction [ochratoxin A results in increased phosphorylation of MAPK3 protein] (PMID 22230261)
- the compound inhibits the reaction [o,p'-DDT results in increased phosphorylation of MAPK3 protein] (PMID 20678559)
- the compound inhibits the reaction [Oxidopamine results in increased phosphorylation of MAPK3 protein] (PMID 33486071)
- the compound inhibits the reaction [Oxygen deficiency results in increased phosphorylation of MAPK3 protein] (PMID 32298737)
- the compound inhibits the reaction [Particulate Matter affects the localization of MAPK3 protein modified form] (PMID 19337515)
- the compound inhibits the reaction [Phosphates results in increased phosphorylation of MAPK3 protein] (PMID 16763222)
- the compound inhibits the reaction [Phytic Acid inhibits the reaction [Glucose results in increased phosphorylation of MAPK3 protein]] (PMID 38000455)
- the compound inhibits the reaction [Plant Extracts results in increased phosphorylation of MAPK3 protein] (PMID 21297082)
- the compound inhibits the reaction [Polymyxin B results in increased phosphorylation of and results in increased activity of MAPK3 protein] (PMID 15671028)
- the compound inhibits the reaction [pterostilbene results in increased phosphorylation of MAPK3 protein] (PMID 26138072)
- the compound inhibits the reaction [Pt(O,O'-acac)(gamma-acac)(DMS) results in increased phosphorylation of MAPK3 protein] (PMID 21420390)
- [the compound inhibits the reaction [Pt(O,O'-acac)(gamma-acac)(DMS) results in increased phosphorylation of MAPK3 protein]] which results in decreased susceptibility to Pt(O,O'-acac)(gamma-acac)(DMS) (PMID 21420390)
- the compound inhibits the reaction [puag-haad results in increased phosphorylation of MAPK3 protein] (PMID 26102008)
- the compound inhibits the reaction [Quercetin results in increased expression of MAPK3 protein modified form] (PMID 24102669)
- the compound inhibits the reaction [Quercetin results in increased phosphorylation of MAPK3 protein] (PMID 14688022, 18377872, 21165570)
- the compound inhibits the reaction [quinone results in increased phosphorylation of and results in increased activity of MAPK3 protein] (PMID 15795063)
- the compound inhibits the reaction [Resveratrol affects the localization of MAPK3 protein] (PMID 18446786)
- the compound inhibits the reaction [Resveratrol results in increased activity of MAPK3 protein] (PMID 18446786)
- the compound inhibits the reaction [Resveratrol results in increased expression of MAPK3 protein modified form] (PMID 18446786)
- the compound inhibits the reaction [Resveratrol results in increased phosphorylation of and results in increased activity of MAPK3 protein] (PMID 17689939, 20082299, 20696143)
- the compound inhibits the reaction [Resveratrol results in increased phosphorylation of and results in increased localization of and results in increased activity of MAPK3 protein] (PMID 11889192)
- the compound inhibits the reaction [Resveratrol results in increased phosphorylation of MAPK3 protein] (PMID 16814113, 17554206, 29242151)
- the compound inhibits the reaction [sanguinarine results in increased phosphorylation of MAPK3 protein] (PMID 19135517)
- the compound inhibits the reaction [sodium arsenite results in increased activity of MAPK3 protein] (PMID 15028728, 9442025)
- the compound inhibits the reaction [sodium arsenite results in increased phosphorylation of and results in increased activity of MAPK3 protein] (PMID 20654705, 27071941)
- the compound inhibits the reaction [sodium arsenite results in increased phosphorylation of MAPK3 protein] (PMID 10564177, 12482858)
- the compound inhibits the reaction [sodium chromate(VI) results in increased phosphorylation of MAPK3 protein] (PMID 14971655)
- the compound inhibits the reaction [Sodium Dodecyl Sulfate results in increased phosphorylation of MAPK3 protein] (PMID 31734321)
- the compound inhibits the reaction [Sodium Fluoride results in increased phosphorylation of MAPK3 protein] (PMID 19376214)
- the compound inhibits the reaction [Tamoxifen results in increased activity of MAPK3 protein] (PMID 14645110)
- the compound inhibits the reaction [Tamoxifen results in increased phosphorylation of and results in increased activity of MAPK3 protein] (PMID 20211987)
- the compound inhibits the reaction [[Tetradecanoylphorbol Acetate co-treated with Calcimycin] results in increased phosphorylation of MAPK3 protein] (PMID 19416633)
- the compound inhibits the reaction [Tetradecanoylphorbol Acetate results in increased activity of MAPK3 protein] (PMID 9545260)
- the compound inhibits the reaction [Tetradecanoylphorbol Acetate results in increased phosphorylation of and results in increased activity of MAPK3 protein] (PMID 16091123)
- the compound inhibits the reaction [Tetradecanoylphorbol Acetate results in increased phosphorylation of MAPK3 protein] (PMID 12781867, 18628248, 19945525)
- the compound inhibits the reaction [TGFB1 protein results in increased phosphorylation of and results in increased activity of MAPK3 protein] (PMID 16361081)
- the compound inhibits the reaction [TNF protein results in increased phosphorylation of MAPK3 protein] (PMID 15322261)
- the compound inhibits the reaction [Tobacco Smoke Pollution results in increased phosphorylation of MAPK3 protein] (PMID 21544845)
- the compound inhibits the reaction [tormentic acid promotes the reaction [Oxygen deficiency results in increased phosphorylation of MAPK3 protein]] (PMID 32298737)
- the compound inhibits the reaction [Tretinoin results in increased phosphorylation of MAPK3 protein] (PMID 16149052)
- the compound inhibits the reaction [tributyltin results in increased activity of MAPK3 protein] (PMID 18989867)
- the compound inhibits the reaction [tributyltin results in increased phosphorylation of MAPK3 protein] (PMID 23523586)
- the compound inhibits the reaction [Trp-Lys-Tyr-Met-Val-Met results in increased phosphorylation of MAPK3 protein] (PMID 34144024)
- the compound inhibits the reaction [Uridine Triphosphate results in increased phosphorylation of and results in increased activity of MAPK3 protein] (PMID 16674924)
- the compound inhibits the reaction [[Uridine Triphosphate results in increased phosphorylation of and results in increased activity of MAPK3 protein] which results in increased abundance of Arachidonic Acids] (PMID 16674924)
- the compound inhibits the reaction [Ursodeoxycholic Acid results in increased phosphorylation of MAPK3 protein] (PMID 24312631)
- the compound inhibits the reaction [vanadyl sulfate results in increased phosphorylation of MAPK3 protein] (PMID 10564177)
- the compound inhibits the reaction [withaferin A results in increased phosphorylation of MAPK3 protein] (PMID 24019090)
- the compound inhibits the reaction [Zinc results in increased phosphorylation of MAPK3 protein] (PMID 15880691)
- the compound inhibits the reaction [Zinc Sulfate results in increased phosphorylation of MAPK3 protein] (PMID 10564177, 15355987)
- the compound promotes the reaction [CD 437 results in decreased phosphorylation of and results in decreased activity of MAPK3 protein] (PMID 15020266)
- the compound results in decreased phosphorylation of and results in decreased activity of MAPK3 protein (PMID 15064713)
- NRG1 protein alternative form inhibits the reaction [the compound results in decreased phosphorylation of and results in decreased activity of MAPK3 protein] (PMID 15231676)
- [tamibarotene co-treated with the compound] results in decreased phosphorylation of and results in decreased activity of MAPK3 protein (PMID 15020266)
- [U 0126 co-treated with the compound] inhibits the reaction [tributyltin results in increased activity of MAPK3 protein] (PMID 18989867)
- the compound inhibits the reaction [Quercetin results in increased phosphorylation of MAPK9 protein] (PMID 14688022)
- the compound inhibits the reaction [Glycochenodeoxycholic Acid results in increased phosphorylation of MCL1 protein] (PMID 21507240)
- the compound inhibits the reaction [Leukotriene B4 results in increased expression of MCL1 protein] (PMID 15970427)
- the compound inhibits the reaction [Nicotine results in increased phosphorylation of MCL1 protein] (PMID 19903766)
- the compound inhibits the reaction [Cadmium Chloride results in increased phosphorylation of MDM2 protein] (PMID 25744307)
- the compound inhibits the reaction [sodium arsenite results in increased expression of MDM2 protein] (PMID 28785074)
- the compound inhibits the reaction [Dehydroepiandrosterone results in increased expression of MIR21 mRNA] (PMID 25969534)
- the compound inhibits the reaction [fludioxonil results in increased expression of MIR21 mRNA] (PMID 23052036)
- the compound inhibits the reaction [N-(2,3-dichloro-4-hydroxyphenyl)-1-methylcyclohexanecarboxamide results in increased expression of MIR21 mRNA] (PMID 23052036)
- the compound inhibits the reaction [Dehydroepiandrosterone results in increased expression of MIR22 mRNA] (PMID 25969534)
- the compound inhibits the reaction [Cannabidiol results in increased expression of MITF mRNA] (PMID 28601556)
- the compound inhibits the reaction [[Cycloheximide co-treated with 4-(1-phenylethyl)-1,3-benzenediol] results in increased degradation of MITF protein] (PMID 30849679)
- [the compound co-treated with SB 203580] inhibits the reaction [Tetradecanoylphorbol Acetate results in increased phosphorylation of MKNK1 protein] (PMID 12781867)
- the compound inhibits the reaction [Tetradecanoylphorbol Acetate results in increased activity of MKNK1 protein] (PMID 9545260)
- the compound inhibits the reaction [Tetradecanoylphorbol Acetate results in increased phosphorylation of MKNK1 protein] (PMID 12781867)
- the compound promotes the reaction [SB 203580 inhibits the reaction [Tetradecanoylphorbol Acetate results in increased activity of MKNK1 protein]] (PMID 9545260)
- SB 203580 promotes the reaction [the compound inhibits the reaction [Tetradecanoylphorbol Acetate results in increased activity of MKNK1 protein]] (PMID 9545260)
- the compound inhibits the reaction [2-(1'H-indole-3'-carbonyl)thiazole-4-carboxylic acid methyl ester results in increased expression of and results in increased activity of MMP1 protein] (PMID 24469321)
- the compound inhibits the reaction [Cholesterol, LDL metabolite results in increased expression of MMP1 mRNA] (PMID 11414687)
- the compound inhibits the reaction [Histamine results in increased expression of MMP1 mRNA] (PMID 17656145)
- the compound inhibits the reaction [Histamine results in increased secretion of MMP1 protein] (PMID 17656145)
- the compound inhibits the reaction [Lipopolysaccharides results in increased secretion of MMP1 protein] (PMID 18625914)
- the compound inhibits the reaction [Particulate Matter results in increased expression of MMP1 mRNA] (PMID 17449795)
- the compound inhibits the reaction [Particulate Matter results in increased expression of MMP1 mRNA polymorphism] (PMID 19337515)
- the compound inhibits the reaction [Particulate Matter results in increased secretion of MMP1 protein] (PMID 19337515)
- the compound inhibits the reaction [Tetrachlorodibenzodioxin results in increased expression of and results in increased activity of MMP1 protein] (PMID 24469321)
- the compound inhibits the reaction [Vehicle Emissions results in increased expression of MMP1 mRNA] (PMID 17449795)
- the compound inhibits the reaction [S100A4 protein results in increased expression of MMP13 protein] (PMID 16948116)
- the compound inhibits the reaction [Acrolein results in increased expression of MMP14 mRNA] (PMID 19661247)
- the compound inhibits the reaction [bisphenol A results in increased expression of and results in increased activity of MMP2 protein] (PMID 24997338)
- the compound inhibits the reaction [bisphenol A results in increased expression of MMP2 protein] (PMID 25312822)
- the compound inhibits the reaction [kaempferol results in decreased expression of MMP2 protein] (PMID 30499162)
- the compound inhibits the reaction [mangostin analog results in decreased expression of MMP2 protein] (PMID 28722351)
- the compound inhibits the reaction [Polyphenols results in decreased activity of MMP2 protein] (PMID 31995279)
- the compound inhibits the reaction [2,2',4,6,6'-pentachlorobiphenyl results in increased expression of MMP3 mRNA] (PMID 16778083)
- the compound inhibits the reaction [Acrolein results in increased expression of MMP9 mRNA] (PMID 18006877)
- the compound inhibits the reaction [bisphenol A results in increased expression of MMP9 protein] (PMID 24997338, 25312822)
- the compound inhibits the reaction [Cadmium results in increased expression of MMP9 mRNA] (PMID 26514923)
- the compound inhibits the reaction [Estradiol results in increased expression of MMP9 protein] (PMID 24997338)
- the compound inhibits the reaction [FSL-1 lipoprotein, synthetic results in increased expression of MMP9 mRNA] (PMID 25200491)
- the compound inhibits the reaction [FSL-1 lipoprotein, synthetic results in increased secretion of MMP9 protein] (PMID 25200491)
- the compound inhibits the reaction [Homocysteine results in increased activity of MMP9 protein] (PMID 16251475)
- the compound inhibits the reaction [Homocysteine results in increased expression of MMP9 protein] (PMID 16251475)
- the compound inhibits the reaction [mangostin analog results in decreased expression of MMP9 protein] (PMID 28722351)
- the compound inhibits the reaction [Polyphenols results in decreased activity of MMP9 protein] (PMID 31995279)
- the compound inhibits the reaction [sodium arsenite results in increased secretion of MMP9 protein] (PMID 15504454)
- the compound inhibits the reaction [tetrabromobisphenol A results in increased expression of MMP9 mRNA] (PMID 30766661)
- the compound inhibits the reaction [Tetradecanoylphorbol Acetate results in increased activity of MMP9 protein] (PMID 19447859, 19804834)
- the compound inhibits the reaction [Tetradecanoylphorbol Acetate results in increased expression of and results in increased activity of MMP9 protein] (PMID 18628248, 23288142)
- the compound inhibits the reaction [Tetradecanoylphorbol Acetate results in increased expression of MMP9 mRNA] (PMID 19804834, 25656647)
- the compound inhibits the reaction [Tetradecanoylphorbol Acetate results in increased expression of MMP9 protein] (PMID 25656647)
- the compound inhibits the reaction [Tetradecanoylphorbol Acetate results in increased secretion of MMP9 protein] (PMID 12745093, 15728660, 21354279)
- the compound inhibits the reaction [TNF protein results in increased expression of MMP9 protein] (PMID 22926441)
- the compound inhibits the reaction [TNF results in increased expression of MMP9 mRNA] (PMID 17560598)
- the compound inhibits the reaction [Dopamine results in increased activity of MTR protein] (PMID 14745455)
- the compound inhibits the reaction [Acrolein results in increased expression of MUC5AC mRNA] (PMID 15531749)
- the compound inhibits the reaction [Hydrogen Peroxide results in increased expression of MUC5AC mRNA] (PMID 10640773)
- the compound inhibits the reaction [Hydrogen Peroxide results in increased expression of MUC5AC protein] (PMID 10640773)
- the compound inhibits the reaction [o,p'-DDT results in increased expression of MUC5AC mRNA] (PMID 34167450)
- the compound inhibits the reaction [Tetrachlorodibenzodioxin results in increased expression of MUC5AC mRNA] (PMID 20971882)
- the compound inhibits the reaction [Tobacco Smoke Pollution results in increased expression of MUC5AC mRNA] (PMID 21544845)
- the compound inhibits the reaction [Tobacco Smoke Pollution results in increased expression of MUC5AC protein] (PMID 21544845)
- the compound inhibits the reaction [nickel sulfate results in increased expression of MYC protein] (PMID 19135467)
- the compound inhibits the reaction [Arsenic Trioxide results in increased expression of MYLK mRNA] (PMID 32683294)
- the compound inhibits the reaction [Tetradecanoylphorbol Acetate affects the localization of NCAM1 protein] (PMID 20883105)
- the compound inhibits the reaction [tributyltin affects the localization of NCAM1 protein] (PMID 20883105)
- the compound inhibits the reaction [Arsenic Trioxide promotes the reaction [Tretinoin results in increased expression of NCF1 protein]] (PMID 20615082)
- the compound inhibits the reaction [Thyroxine inhibits the reaction [THRB protein binds to NCOR1 protein]] (PMID 22227104)
- the compound inhibits the reaction [Triiodothyronine inhibits the reaction [THRB protein binds to NCOR1 protein]] (PMID 22227104)
- the compound inhibits the reaction [Thyroxine inhibits the reaction [THRB protein binds to NCOR2 protein]] (PMID 22227104)
- the compound inhibits the reaction [Triiodothyronine inhibits the reaction [THRB protein binds to NCOR2 protein]] (PMID 22227104)
- the compound inhibits the reaction [PQQ Cofactor inhibits the reaction [Rotenone results in decreased expression of NDUFS1 mRNA]] (PMID 24755484)
- the compound inhibits the reaction [PQQ Cofactor inhibits the reaction [Rotenone results in decreased expression of NDUFS4 mRNA]] (PMID 24755484)
- the compound inhibits the reaction [3-hydroxy-4-prenyl-5-methoxystilbene-2-carboxylic acid results in increased activity of NFE2L2 protein] (PMID 23535287)
- the compound inhibits the reaction [[Buthionine Sulfoximine results in decreased abundance of Glutathione] which affects the localization of NFE2L2 protein] (PMID 21971136)
- the compound inhibits the reaction [[Chlorogenic Acid co-treated with Acetaminophen] results in increased phosphorylation of and affects the localization of and results in increased activity of NFE2L2 protein] (PMID 29136249)
- the compound inhibits the reaction [Oxidopamine affects the localization of NFE2L2 protein] (PMID 33486071)
- the compound inhibits the reaction [Plant Extracts affects the localization of NFE2L2 protein] (PMID 21840424)
- the compound inhibits the reaction [puag-haad results in increased phosphorylation of NFE2L2 protein] (PMID 26102008)
- the compound inhibits the reaction [Quercetin affects the localization of NFE2L2 protein] (PMID 17433488)
- the compound inhibits the reaction [shogaol affects the localization of and results in increased phosphorylation of NFE2L2 protein] (PMID 25148906)
- the compound inhibits the reaction [shogaol metabolite affects the localization of NFE2L2 protein] (PMID 25148906)
- the compound inhibits the reaction [shogaol metabolite affects the localization of NFE2L2 protein modified form] (PMID 25148906)
- the compound inhibits the reaction [sodium arsenite affects the localization of NFE2L2 protein] (PMID 25201354)
- the compound promotes the reaction [SB 203580 inhibits the reaction [Quercetin affects the localization of NFE2L2 protein]] (PMID 17433488)
- SB 203580 promotes the reaction [the compound inhibits the reaction [Quercetin affects the localization of NFE2L2 protein]] (PMID 17433488)
- the compound inhibits the reaction [Shiga Toxin results in increased activity of NFKB1 protein] (PMID 11675405)
- the compound inhibits the reaction [Glucose results in increased phosphorylation of NFKBIA protein] (PMID 19132243)
- the compound inhibits the reaction [Dronabinol results in increased expression of NGF protein] (PMID 12834810)
- the compound inhibits the reaction [Dihydrotestosterone results in increased expression of NKX3-1 mRNA] (PMID 17131305)
- the compound inhibits the reaction [Estradiol results in increased expression of NKX3-1 mRNA] (PMID 17131305)
- the compound inhibits the reaction [Cholesterol, HDL results in decreased degradation of NOS3 protein] (PMID 12821261)
- the compound inhibits the reaction [Progesterone promotes the reaction [Estradiol results in increased activity of NOS3 protein]] (PMID 15358673)
- the compound inhibits the reaction [Progesterone results in increased activity of NOS3 protein] (PMID 15358673)
- the compound inhibits the reaction [[Buthionine Sulfoximine results in decreased abundance of Glutathione] which results in increased expression of NQO1 mRNA] (PMID 21971136)
- the compound inhibits the reaction [erucin results in increased expression of NQO1 mRNA] (PMID 15896333)
- the compound inhibits the reaction [Plant Extracts results in increased expression of NQO1 protein] (PMID 30626086)
- the compound inhibits the reaction [plumbagin results in increased expression of NQO1 protein] (PMID 20028456)
- the compound inhibits the reaction [SQSTM1 protein results in increased expression of NQO1 protein] (PMID 17360324)
- the compound inhibits the reaction [Tetrachlorodibenzodioxin results in increased expression of NQO1 mRNA] (PMID 9495809)
- the compound inhibits the reaction [cadmium acetate results in increased expression of NR4A1 protein] (PMID 15016657)
- the compound inhibits the reaction [Sodium Fluoride results in decreased expression of NTRK2 protein] (PMID 30130557)
- the compound inhibits the reaction [Troglitazone results in increased stability of NUCB2 mRNA] (PMID 20427483)
- the compound affects the reaction [diethyl maleate affects the localization of NUP153 protein] (PMID 20041180)
- the compound affects the reaction [diethyl maleate affects the localization of NUP88 protein] (PMID 20041180)

Compound: 2-(2-amino-3-methoxyphenyl)-4H-1-benzopyran-4-one (MeSH C093973)
